7-Methylthioheptyl glucosinolate (cpd17441) in ModelSEED biochemistry

formula C15H28NO9S3, charge -1; SMILES CSCCCCCCC/C(=N/OS(=O)(=O)[O-])S[C@@H]1O[C@H](CO)[C@@H](O)[C@H](O)[C@H]1O; InChIKey SJHVRBSHKTUXLG-OOMJLXHVSA-M

Synonyms: 7-(methylsulfanyl)heptyl-glucosinolate; 7-(methylthio)heptyl-glucosinolate; beta-D-glucopyranose, 1-thio-, 1-[8-(methylthio)-N-(sulfooxy)octanimidate]

KEGG C17252; MetaCyc CPDQT-296

Formed in:
- 3-phosphoadenylylsulfate + 7-methylthioheptyldesulfoglucosinolate <=> Adenosine 3-5-bisphosphate + H+ + 7-Methylthioheptyl glucosinolate (rxn27058, EC 2.8.2.-, 2.8.2.38)
Consumed in:
- 7-Methylthioheptyl glucosinolate <=> 7-methylsulfinylheptyl glucosinolate (rxn27063)
- NADPH + O2 + H+ + 7-Methylthioheptyl glucosinolate => H2O + NADP + 7-methylsulfinylheptyl glucosinolate (rxn42226)